3,4',5-trihydroxystilbene biosynthesis in Arabidopsis thaliana (Mouse-ear cress)

Class: Phytoalexin biosynthesis

Sub-pathway: 3,4',5-trihydroxystilbene from trans-4-coumarate
Step 1 of 2: 4-coumarate--CoA ligase 1, gene 4CL1 (At1g51680), UniProt Q42524, EC 6.2.1.12, 6.2.1.34
  (E)-4-coumarate + ATP + CoA => (E)-4-coumaroyl-CoA + AMP + diphosphate [RHEA:19641] PMID:10417722
  (E)-caffeate + ATP + CoA => (E)-caffeoyl-CoA + AMP + diphosphate [RHEA:36299] PMID:10417722
  (E)-ferulate + ATP + CoA => (E)-feruloyl-CoA + AMP + diphosphate [RHEA:36251] PMID:10417722
  (E)-4-coumarate + ATP + H(+) => (E)-4-coumaroyl-AMP + diphosphate [RHEA:72419] PMID:10417722
  (E)-4-coumaroyl-AMP + CoA => (E)-4-coumaroyl-CoA + AMP + H(+) [RHEA:72423] PMID:10417722
  (E)-caffeate + ATP + H(+) => (E)-caffeoyl-AMP + diphosphate [RHEA:72431] PMID:10417722
  (E)-caffeoyl-AMP + CoA => (E)-caffeoyl-CoA + AMP + H(+) [RHEA:72435] PMID:10417722
  (E)-ferulate + ATP + H(+) => (E)-feruloyl-AMP + diphosphate [RHEA:72439] PMID:10417722
  (E)-feruloyl-AMP + CoA => (E)-feruloyl-CoA + AMP + H(+) [RHEA:72443] PMID:10417722
  Cofactors: Mg(2+)
  Evidence for the pathway: experimental (PMID:10417722)
Step 1 of 2: 4-coumarate--CoA ligase 2, gene 4CL2 (At3g21240), UniProt Q9S725, EC 6.2.1.12, 6.2.1.-
  (E)-4-coumarate + ATP + CoA => (E)-4-coumaroyl-CoA + AMP + diphosphate [RHEA:19641] PMID:10417722
  (E)-4-coumarate + ATP + H(+) => (E)-4-coumaroyl-AMP + diphosphate [RHEA:72419] PMID:10417722
  (E)-4-coumaroyl-AMP + CoA => (E)-4-coumaroyl-CoA + AMP + H(+) [RHEA:72423] PMID:10417722
  (E)-caffeate + ATP + CoA => (E)-caffeoyl-CoA + AMP + diphosphate [RHEA:36299] PMID:10417722
  (E)-caffeate + ATP + H(+) => (E)-caffeoyl-AMP + diphosphate [RHEA:72431] PMID:10417722
  (E)-caffeoyl-AMP + CoA => (E)-caffeoyl-CoA + AMP + H(+) [RHEA:72435] PMID:10417722
  Cofactors: Mg(2+)
  Function: Produces CoA thioesters of a variety of hydroxy- and methoxy-substituted cinnamic acids, which are used to synthesize several phenylpropanoid-derived compounds, including anthocyanins, flavonoids, isoflavonoids, coumarins, lignin, suberin and wall-bound phenolics (PubMed:10417722). Follows a two-step reaction mechanism, wherein the carboxylate substrate first undergoes adenylation by ATP, followed by a thioesterification in the presence of CoA to yield the final CoA thioesters (By similarity).
  Evidence for the pathway: experimental (PMID:10417722)
Step 1 of 2: 4-coumarate--CoA ligase 3, gene 4CL3 (At1g65060), UniProt Q9S777, EC 6.2.1.12, 6.2.1.34
  (E)-4-coumarate + ATP + CoA => (E)-4-coumaroyl-CoA + AMP + diphosphate [RHEA:19641] PMID:10417722
  (E)-caffeate + ATP + CoA => (E)-caffeoyl-CoA + AMP + diphosphate [RHEA:36299] PMID:10417722
  (E)-ferulate + ATP + CoA => (E)-feruloyl-CoA + AMP + diphosphate [RHEA:36251] PMID:10417722
  (E)-4-coumarate + ATP + H(+) => (E)-4-coumaroyl-AMP + diphosphate [RHEA:72419] PMID:10417722
  (E)-4-coumaroyl-AMP + CoA => (E)-4-coumaroyl-CoA + AMP + H(+) [RHEA:72423] PMID:10417722
  (E)-caffeate + ATP + H(+) => (E)-caffeoyl-AMP + diphosphate [RHEA:72431] PMID:10417722
  (E)-caffeoyl-AMP + CoA => (E)-caffeoyl-CoA + AMP + H(+) [RHEA:72435] PMID:10417722
  (E)-ferulate + ATP + H(+) => (E)-feruloyl-AMP + diphosphate [RHEA:72439] PMID:10417722
  (E)-feruloyl-AMP + CoA => (E)-feruloyl-CoA + AMP + H(+) [RHEA:72443] PMID:10417722
  Cofactors: Mg(2+)
  Evidence for the pathway: experimental (PMID:10417722)
Step 1 of 2: 4-coumarate--CoA ligase 4, gene 4CL4 (At3g21230), UniProt Q9LU36, EC 6.2.1.12, 6.2.1.34, 6.2.1.-
  (E)-sinapate + ATP + CoA => (E)-sinapoyl-CoA + AMP + diphosphate [RHEA:72587] PMID:14769935
  (E)-4-coumarate + ATP + CoA => (E)-4-coumaroyl-CoA + AMP + diphosphate [RHEA:19641] PMID:14769935
  (E)-caffeate + ATP + CoA => (E)-caffeoyl-CoA + AMP + diphosphate [RHEA:36299] PMID:14769935
  (E)-ferulate + ATP + CoA => (E)-feruloyl-CoA + AMP + diphosphate [RHEA:36251] PMID:14769935
  (E)-sinapate + ATP + H(+) => (E)-sinapoyl-AMP + diphosphate [RHEA:72603] PMID:14769935
  (E)-sinapoyl-AMP + CoA => (E)-sinapoyl-CoA + AMP + H(+) [RHEA:72607] PMID:14769935
  (E)-4-coumarate + ATP + H(+) => (E)-4-coumaroyl-AMP + diphosphate [RHEA:72419] PMID:14769935
  (E)-4-coumaroyl-AMP + CoA => (E)-4-coumaroyl-CoA + AMP + H(+) [RHEA:72423] PMID:14769935
  (E)-caffeate + ATP + H(+) => (E)-caffeoyl-AMP + diphosphate [RHEA:72431] PMID:14769935
  (E)-caffeoyl-AMP + CoA => (E)-caffeoyl-CoA + AMP + H(+) [RHEA:72435] PMID:14769935
  (E)-ferulate + ATP + H(+) => (E)-feruloyl-AMP + diphosphate [RHEA:72439] PMID:14769935
  (E)-feruloyl-AMP + CoA => (E)-feruloyl-CoA + AMP + H(+) [RHEA:72443] PMID:14769935
  Cofactors: Mg(2+)
  Evidence for the pathway: experimental (PMID:14769935)
